Lipid-A-1-2-aminoethyl-PP (cpd36222) in ModelSEED biochemistry

formula C96H181N3O28P3, charge -3; SMILES CCCCCCCCCCCCCC(=O)O[C@H](CCCCCCCCCCC)CC(=O)O[C@@H]1[C@@H](NC(=O)C[C@@H](CCCCCCCCCCC)OC(=O)CCCCCCCCCCC)[C@H](OC[C@H]2O[C@H](OP(=O)([O-])OP(=O)([O-])OCC[NH3+])[C@H](NC(=O)C[C@H](O)CCCCCCCCCCC)[C@@H](OC(=O)C[C@H](O)CCCCCCCCCCC)[C@@H]2O)O[C@H](CO)[C@H]1OP(=O)([O-])[O-]; InChIKey FOCHAVFXCSYXDE-MCJXJNKNSA-K

Synonyms: lipid A 1-(2-aminoethyl diphosphate) (E. coli); lipid A hexaacyl 1-(2-aminoethyl diphosphate)

MetaCyc Lipid-A-1-2-aminoethyl-PP; ChEBI 87095

Formed in:
- H+ + Diphosphoryl hexaacyl lipid A + L-1-PHOSPHATIDYL-ETHANOLAMINE <=> 1,2-Diacyl-sn-glycerol + Lipid-A-1-2-aminoethyl-PP (rxn45482)
- H+ + Diphosphoryl hexaacyl lipid A + a 1,2-diacyl-sn-glycero-3-phosphoethanolamine <=> Lipid-A-1-2-aminoethyl-PP + a 1,2-diacyl-sn-glycerol (rxn52366)
Consumed in:
- H+ + L-1-PHOSPHATIDYL-ETHANOLAMINE + Lipid-A-1-2-aminoethyl-PP <=> 1,2-Diacyl-sn-glycerol + Lipid-A-1-4prime-2-aminoethyl-PP (rxn43193, EC 2.7.8.43)
- H+ + Lipid-A-1-2-aminoethyl-PP + a 1,2-diacyl-sn-glycero-3-phosphoethanolamine <=> Lipid-A-1-4prime-2-aminoethyl-PP + a 1,2-diacyl-sn-glycerol (rxn52368)